One subsystem of OptFlux repository model AraGEM, a genome-scale metabolic model of Arabidopsis thaliana: 2 reactions.

reaction | equation | compartment | EC | gene rule | PMID
TCP13 | Sulfate_c [cytosol] ⇌ Sulfate_p [plastid] | several | - | - | -
TCV1 | Sulfate_c [cytosol] ⇌ Sulfate_v [vacuole] | several | - | - | -

Subsystem: Sulfate transporter